One subsystem of OptFlux repository model AraGEM, a genome-scale metabolic model of Arabidopsis thaliana: 1 reaction.

1. Bc2
   Sucrose_c [cytosol] → Sucrose_biomass [biomass]

Subsystem: Sucrose drain